Organism: Nitrobacter winogradskyi (strain ATCC 25391 / DSM 10237 / CIP 104748 / NCIMB 11846 / Nb-255)

Sub-pathway: L-methionine from L-homocysteine (MetE route)
Step 1 of 1: 5-methyltetrahydropteroyltriglutamate--homocysteine methyltransferase, gene metE (Nwi_2890), UniProt Q3SNK1, EC 2.1.1.14
  5-methyltetrahydropteroyltri-L-glutamate + L-homocysteine = tetrahydropteroyltri-L-glutamate + L-methionine [RHEA:21196]
  Cofactors: Zn(2+)
  Evidence for the pathway: by sequence model

Sub-pathway: O-acetyl-L-homoserine from L-homoserine
Step 1 of 1: Homoserine O-acetyltransferase, gene metXA (Nwi_0585), UniProt Q3SV39, EC 2.3.1.31
  L-homoserine + acetyl-CoA = O-acetyl-L-homoserine + CoA [RHEA:13701]
  Location: Cytoplasm
  Function: Transfers an acetyl group from acetyl-CoA to L-homoserine, forming acetyl-L-homoserine.
  Evidence for the pathway: by sequence model

Pathway: L-methionine biosynthesis via de novo pathway (amino-acid biosynthesis) in Nitrobacter winogradskyi (strain ATCC 25391 / DSM 10237 / CIP 104748 / NCIMB 11846 / Nb-255).
